Text mining of the figure suggests these Homo sapiens genes: NR2C2, PSEN1, NLK, WNT1, WNT5A, WNT6, WNT7A, WNT8A, WNT8B, WNT10B, WNT2B, WNT16, WNT2, WNT3, WNT7B, WNT11, WNT9A, WNT9B, WNT4, WNT10A, WNT5B, WNT3A, CXXC4, CER1, PRKACG, PRKAR1A, PRKAR2A, PRKAR2B, PRKACA, PRKACB, PRKAR1B, MYC, CHD8, CSNK1E, FOSL1, CTNNB1, CLU, AKR1C4, C2, DVL3, DVL1, DVL2, SMAD3, SMAD4, APC, AXIN1, AXIN2, CSNK1A1, CSNK2A1, CSNK2A2, CSNK2B, SERPINF1, SOST, BAMBI, SIAH1, SKP1, NKD1, NKD2, CUL1, TBL1Y, RBX1, DAAM1, ROCK2, INVS, RHOA, RHOG, RAC1, RAC2, RAC3, MAPK8, MAPK9, MAPK10, CAMK2B, PLCB3, PLCB4, PLCG1, PLCB1, PLCE1, PLCD4, PLCD3, PLCB2, PLCD1, PLCG2, PLCZ1, NFATC1, NFATC2, NFATC3, NFATC4, NFAT5, PRKCA, PRKCE, PRKCG, PRKCH, PRKCQ, PRKCB, PRKCD, PRKCI, PRKCZ, PRKD3, ROR2, ROR1, MAPK14, MAPK11, MAPK13, MAPK12, ATL2, ADCY2, ADCY3, ADCY5, ADCY6, ADCY8, ADCY9, ADCY10, ADCY4, ADCY1, ADCY7

Caption: Canonical and non-canonical Wnt signalling pathways known or needed to be proven to participate in rat tooth germ development.,,,,,,,,,,,,,,,,,,,,.
Paper: Advances of Wnt signalling pathway in dental development and potential clinical application. Xi Lu, et al. Organogenesis. 2019;15(4):101-110. PMC6804710, FIGURE 1
Pathway figure: Canonical and non-canonical Wnt signalling pathways known or needed to be proven to participate in rat tooth germ development.,,,,,,,,,,,,,,,,,,,,
